EC 3.1.1.74: cutinase (BRENDA) (part 6 of 10)
Reaction: cutin + H2O = 2 cutin monomers
Application in Fusarium oxysporum: degradation (efficient degradation of n-butyl benzyl phthalate by enzyme, degradation of 60% of initial amount within 7.5 h. Major product is 1,3-isobenzofurandione) [Kim 2002]; degradation (enzyme shows significant degradation of dipropyl phthalate to non-toxic 1,3-isobenzofurandione, with 70% degradation of initial 500 mg/l within 2.5 h) [Kim 2005a]; degradation (enzyme degrades 60% of initial 500 mg/l malathion within 0.5 h, major degradation product is malathion diacid) [Kim 2005b]; environmental protection (application of cutinase for degradationof dihexyl phthalate in the dihexyl phthalate-contaminated environments may be possible) [Kim 2007]; industry (useful as biocatalysts in systems involving hydrolysis, esterification, and transesterification reactions) [Pio 2009]; synthesis (growth of Fusarium oxysporum MTCC 2480 on agro industrial wastes as inducer of cutinase production. Cutin isolated from peels of multi green colored watermelon yield 6.77 U/ml as compared to 9.64 U/ml of cutinase using apple cutin. The ester linkages in water melon cutin are completely hydrolyzed during submerged fermentation) [Chaudhari 2015]; synthesis (synthesis of tyrosyl esters of various aliphatic fatty acids by a recombinant cutinase. The reaction system consists of an aqueous phase saturated with the corresponding fatty-acid vinyl ester. The maximum yield of tyrosyl butanoate achieved is 60.7% after 4 h at 20°C, pH 7.0) [Nikolaivits 2016]; degradation (surface hydrolysis of poly(ethylene terephthalate) fabric using recombinant cutinase. The optimal parameters are 40°C, pH 8, and 1.92 mg enzyme loading per gram of fabric) [Kanelli 2015]
Names used in Fusarium oxysporum: cutin hydrolase [Pio 2009]; cutinase [Pio 2009]; Cut5a [Dimarogona 2015, Kanelli 2015]; Cut 5a [Nikolaivits 2016]

Protein in Aspergillus nidulans: studied in [Garcia-Lepe 1997, Skamnioti 2008]; cut2 (Q5AVY9) (Cut2; isozyme Cut2, the organism harbors four cutinases) [Chen 2013]; cut2 (Q5AVY9) [Bermudez-Garcia 2017]
Natural substrates and products in Aspergillus nidulans: cutin + H2O -> cutin monomers [Chen 2013]; cutinases are capable of catalyzing esterification and transesterification [Chen 2013]
Substrates and products in Aspergillus nidulans: cutin + H2O -> ? [Garcia-Lepe 1997]; four cysteine residues pivotal to the formation of the two disulphide bridges and a highly conserved cut-1 motif (GYSQG) surrounding a cutinase active serine, but a less precise cut-2 motif, DxVCxG(ST)-(LIVMF)(3)-x(3)H, which carries the aspartate and histidine residues of the active site [Skamnioti 2008]; 4-nitrophenyl butyrate + H2O -> 4-nitrophenol + butyrate [Chen 2013]; 4-nitrophenyl acetate + H2O -> 4-nitrophenol + acetate [Bermudez-Garcia 2017]; 4-nitrophenyl butanoate + H2O -> 4-nitrophenol + butanoate (about 55% of the activity with 4-nitrophenyl acetate) [Bermudez-Garcia 2017]; 4-nitrophenyl myristate + H2O -> 4-nitrophenol + myristate (about 50% of the activity with 4-nitrophenyl acetate) [Bermudez-Garcia 2017]; 4-nitrophenyl palmitate + H2O -> 4-nitrophenol + palmitate (about 30% of the activity with 4-nitrophenyl acetate) [Bermudez-Garcia 2017]; 4-nitrophenyl stearate + H2O -> 4-nitrophenol + stearate (about 28% of the activity with 4-nitrophenyl acetate) [Bermudez-Garcia 2017]; cutin + H2O -> palmitate + ? [Bermudez-Garcia 2017]; enzyme preferably hydrolyzes short-chain length esters (C2-C4), but it also displays a slight affinity for long-chain length esters (C14-C18) [Bermudez-Garcia 2017]
Inhibitors (-) in Aspergillus nidulans: Ca2+ (1 mM, 47% residual acivity) [Bermudez-Garcia 2017]; Cu2+ (10 mM, 52% residual acivity) [Bermudez-Garcia 2017]; EDTA (10 mM, 42% residual acivity) [Bermudez-Garcia 2017]; Fe3+ (10 mM, 43% residual acivity) [Bermudez-Garcia 2017]; K+ (1 mM, 42% residual acivity) [Bermudez-Garcia 2017]; Mg2+ (1 mM, 42% residual acivity) [Bermudez-Garcia 2017]; Na+ (1 mM, 39% residual acivity) [Bermudez-Garcia 2017]; PMSF (10 mM, 47% residual acivity) [Bermudez-Garcia 2017]; SDS (10 mM, 47% residual acivity) [Bermudez-Garcia 2017]; Tween 80 (10 mM, 48% residual acivity) [Bermudez-Garcia 2017]
KM in Aspergillus nidulans: 6.88 mM for 4-nitrophenyl acetate (pH 9.0, 37°C) [Bermudez-Garcia 2017]
kcat in Aspergillus nidulans: 40.3 s-1 for 4-nitrophenyl acetate (pH 9.0, 37°C) [Bermudez-Garcia 2017]
kcat/KM in Aspergillus nidulans: 5.87 mM-1 s-1 for 4-nitrophenyl acetate (pH 9.0, 37°C) [Bermudez-Garcia 2017]
Function in Aspergillus nidulans: physiological function (contains four cutinase genes, which may result from its low repetitive content and mild form of repeat induced point mutation) [Skamnioti 2008]; evolution (cutinases are serine hydrolases that belong to the alpha/beta-hydrolase superfamily, which is divided into 2 eukaryotic and one prokaryotic subgroup, phylogenetic tree, overview. They possess a classical Ser-His-Asp catalytic triad, in which the catalytic serine is exposed to solvent. Because cutinases lack the hydrophobic lid that covers the active site serine in true lipases, the cutinase active site is large enough to accommodate the high-molecular-weight substrate cutin, and some of them can also hydrolyse high-molecular-weight synthetic polyesters) [Chen 2013]; malfunction (specific inhibition of the enzyme blocks infectivity in several pathogen/host systems) [Chen 2013]; the enzyme possesses a classical Ser-His-Asp catalytic triad, in which the catalytic serine is exposed to solvent [Chen 2013]; physiological function (role of cutinase in the infection of plants by fungi. Fungal spores landing on the plant cuticle respond to cutin monomers by expressing cutinase) [Chen 2013]
Expression in Aspergillus nidulans: up-regulated (increased enzyme production in wild-type strain by induction induction with cutin, cutin hydrolysis monomers, and some lipids, e.g. olive oil) [Chen 2013]
Localisation in Aspergillus nidulans: extracellular [Chen 2013]
Subunits in Aspergillus nidulans: x * 30100, calculated from sequence [Skamnioti 2008]; x * 29000, SDS-PAGE, x * 24350, calculated from sequence, mature protein [Bermudez-Garcia 2017]
Molecular weight in Aspergillus nidulans: 30100 Da (sequence analysis) [Skamnioti 2008]
pH optimum in Aspergillus nidulans: 9 [Bermudez-Garcia 2017]
Temperature optimum in Aspergillus nidulans: 60 °C [Bermudez-Garcia 2017]
pI in Aspergillus nidulans: 4.9 (calculated from sequence) [Bermudez-Garcia 2017]; 5 (isoelectric focusing) [Bermudez-Garcia 2017]
pH stability in Aspergillus nidulans: 6-10 (1h, 60°C, 60% residual activity) [Bermudez-Garcia 2017]
Thermal stability in Aspergillus nidulans: 40 °C (half-life 407 min) [Bermudez-Garcia 2017]; 50 °C (half-life 110 min) [Bermudez-Garcia 2017]; 60 °C (1h, pH 6-10, 60% residual activity) [Bermudez-Garcia 2017]
Organic solvents in Aspergillus nidulans: Acetone (30%, 44% residual activity) [Bermudez-Garcia 2017]; DMSO (30%, 53% residual activity) [Bermudez-Garcia 2017]; Ethanol (30%, 45% residual activity) [Bermudez-Garcia 2017]; hexane (30%, 53% residual activity) [Bermudez-Garcia 2017]; isopropanol (30%, 46% residual activity) [Bermudez-Garcia 2017]
Names used in Aspergillus nidulans: cutinase [Skamnioti 2008]; cutinase 2 [Chen 2013]; Cut2 [Bermudez-Garcia 2017]

Protein in Burkholderia cepacia: studied in [Dutta 2014, Dutta 2013]
Natural substrates and products in Burkholderia cepacia: cutin + H2O -> cutin monomers [Dutta 2013]
Substrates and products in Burkholderia cepacia: the enzyme catalyzes the synthesis of methyl esters of tributyrin, triolein, and soybean oil by transesterification, maximum conversion of 65% at optimal conditions of methanol to oil ratio of 1.5:1 and 2.5mg/ml enzyme [Dutta 2014]; 4-nitrophenyl (16-methyl sulfonyl ester) hexadecanoate + H2O -> 4-nitrophenol + (16-methyl sulfonyl ester) hexadecanoate [Dutta 2013]; 4-nitrophenyl butyrate + H2O -> 4-nitrophenol + butyrate (best 4-nitrophenyl ester substrate) [Dutta 2013]; 4-nitrophenyl caprylate + H2O -> 4-nitrophenol + caprylate [Dutta 2013]; 4-nitrophenyl laurate + H2O -> 4-nitrophenol + laurate (low activity) [Dutta 2013]; 4-nitrophenyl palmitate + H2O -> 4-nitrophenol + palmitate (low activity) [Dutta 2013]; 4-nitrophenyl valerate + H2O -> 4-nitrophenol + valerate [Dutta 2013]; the enzyme prefers 4-nitrophenyl ester substrates with chain lengths of C4-C6, production and assay method optimization, overview [Dutta 2013]
Metals and ions in Burkholderia cepacia: Ca2+ (activates at 1 mM) [Dutta 2013]; Co2+ (activates at 1 mM) [Dutta 2013]; K+ (activates at 1 mM) [Dutta 2013]; Mg2+ (activates at 1 mM) [Dutta 2013]; Ni2+ and Mn2+ do not affect enzyme activity at 1 mM [Dutta 2013]; Na+ (activates at 1 mM) [Dutta 2013]
Inhibitors (-) in Burkholderia cepacia: 2-mercaptoethanol (slight inhibition at 10 mM) [Dutta 2013]; acetone (92% inhibition at 75% v/v) [Dutta 2013]; Cu2+ (85% inhibition at 1 mM) [Dutta 2013]; Dichloromethane (78% inhibition at 75% v/v) [Dutta 2013]; dioxan (23% inhibition at 75% v/v) [Dutta 2013]; DMSO (49% inhibition at 75% v/v) [Dutta 2013]; ethanol (97% inhibition at 75% v/v) [Dutta 2013]; Fe2+ (20% inhibition at 1 mM) [Dutta 2013]; Hg2+ (inhibits completely at 1 mM) [Dutta 2013]; Isopropanol (complete inhibition at 75% v/v) [Dutta 2013]; methanol (90% inhibition at 75% v/v) [Dutta 2013]; no inhibition by EDTA, Triton X-100 and Tween 80, or by 75% v/v chloroform, isooctane, isoamyl alcohol, or butanol [Dutta 2013]; n-hexane (18.5% inhibition at 75% v/v) [Dutta 2013]; PMSF (95% inhibition at 1 mM) [Dutta 2013]; SDS [Dutta 2013]; sodium deoxycholate [Dutta 2013]; Zn2+ (18% inhibition at 1 mM) [Dutta 2013]
KM in Burkholderia cepacia: kinetic analysis of the synthesis of methyl esters of tributyrin, triolein, and soybean oil by transesterification through the enzyme, Ping-Pong Bi-Bi model for the reaction mechanism, overview [Dutta 2014]; steady-state kinetic analysis [Dutta 2013]
Specific activity in Burkholderia cepacia: 5359 µmol/min/mg (substrate 4-nitrophenyl butyrate, recombinant enzyme, pH 8.0, 37°C) [Dutta 2013]
Localisation in Burkholderia cepacia: extracellular [Dutta 2013]
Subunits in Burkholderia cepacia: x * 26250, mass spectrometry, x * 26500, recombinant enzyme, SDS-PAGE [Dutta 2013]
Molecular weight in Burkholderia cepacia: 26250 Da (x * 26250, mass spectrometry, x * 26500, recombinant enzyme, SDS-PAGE) [Dutta 2013]; 26500 Da (x * 26250, mass spectrometry, x * 26500, recombinant enzyme, SDS-PAGE) [Dutta 2013]
pH optimum in Burkholderia cepacia: 7.9 [Dutta 2013]
pH range in Burkholderia cepacia: 6-11 (activity range, inactive below) [Dutta 2013]
Temperature optimum in Burkholderia cepacia: 35-40 °C [Dutta 2014]; 36.5 °C [Dutta 2013]
Temperature range in Burkholderia cepacia: 20-65 °C (activity range, inactive above) [Dutta 2013]
Thermal stability in Burkholderia cepacia: first order rate constants in thermal inactivation, overview [Dutta 2013]
Cloning in Burkholderia cepacia: two genes, DNA and amino acid sequence determination and analysis, phylogenetic tree, recombinant expression in Escherichia coli strain BL21(DE3), production and assay method optimization, overview [Dutta 2013]
Purification in Burkholderia cepacia: native extracellular enzyme 1.42fold to homogeneity by ammoium sulfate fractionation, cation exchange chromatography, and two steps of gel filtration [Dutta 2013]

Protein in Coprinopsis cinerea: CUT1 (B9U443) [Kontkanen 2009, Chen 2013]; studied in [Merz 2011]
Natural substrates and products in Coprinopsis cinerea: cutin + H2O -> cutin monomers [Chen 2013]; cutinases are capable of catalyzing esterification and transesterification [Chen 2013]
Substrates and products in Coprinopsis cinerea: cutin + H2O -> cutin monomers [Kontkanen 2009]; CcCUT1 has higher activity on shorter (C2-C10) 12 fatty acid esters of p-nitrophenol than on longer ones and it also exhibited lipase activity. Microscopical analyses and determination of released hydrolysis products showed that the enzyme is able to depolymerize apple cutin and birch outer bark suberin [Kontkanen 2009]; p-nitrophenyl acetate + H2O -> p-nitrophenol + acetate (concentration of substrate dispersion is 5 mM) [Kontkanen 2009]; p-nitrophenyl butyrate + H2O -> p-nitrophenol + butyrate (concentration of substrate dispersion is 5 mM) [Kontkanen 2009]; p-nitrophenyl caprate + H2O -> p-nitrophenol + ? (concentration of substrate dispersion is 5 mM) [Kontkanen 2009]; p-nitrophenyl caproate + H2O -> p-nitrophenol + ? (concentration of substrate dispersion is 5 mM) [Kontkanen 2009]; p-nitrophenyl laurate + H2O -> p-nitrophenol + ? (concentration of substrate dispersion is 5 mM) [Kontkanen 2009]; p-nitrophenyl myristate + H2O -> p-nitrophenol + ? (concentration of substrate dispersion is 5 mM) [Kontkanen 2009]; p-nitrophenyl palmitate + H2O -> p-nitrophenol + ? (concentration of substrate dispersion is 5 mM) [Kontkanen 2009]; p-nitrophenyl propionate + H2O -> p-nitrophenol + ? (concentration of substrate dispersion is 5 mM) [Kontkanen 2009]; p-nitrophenyl stearate + H2O -> p-nitrophenol + ? (a lower concentration of p-nitrophenyl stearate (2.5 mM) is used due to its lower solubility) [Kontkanen 2009]; p-nitrophenyl valerate + H2O -> p-nitrophenol + pentanoate (concentration of substrate dispersion is 5 mM) [Kontkanen 2009]; suberin + H2O -> ? (9,10-epoxy-18-hydroxy 5 octadecanoic acid) [Kontkanen 2009]; 4-nitrophenyl palmitate + H2O -> 4-nitrophenol + palmitate [Merz 2011]
Function in Coprinopsis cinerea: evolution (cutinases are serine hydrolases that belong to the alpha/beta-hydrolase superfamily, which is divided into 2 eukaryotic and one prokaryotic subgroup, phylogenetic tree, overview. They possess a classical Ser-His-Asp catalytic triad, in which the catalytic serine is exposed to solvent. Because cutinases lack the hydrophobic lid that covers the active site serine in true lipases, the cutinase active site is large enough to accommodate the high-molecular-weight substrate cutin, and some of them can also hydrolyse high-molecular-weight synthetic polyesters) [Chen 2013]; malfunction (specific inhibition of the enzyme blocks infectivity in several pathogen/host systems) [Chen 2013]; the enzyme possesses a classical Ser-His-Asp catalytic triad, in which the catalytic serine is exposed to solvent [Chen 2013]; physiological function (role of cutinase in the infection of plants by fungi. Fungal spores landing on the plant cuticle respond to cutin monomers by expressing cutinase) [Chen 2013]
Localisation in Coprinopsis cinerea: extracellular [Chen 2013]
Source tissue in Coprinopsis cinerea: mycelium [Merz 2011]
Molecular weight in Coprinopsis cinerea: 6982 Da (N-terminal fragment, electrospray ionization Q-TOF mass spectrometric analysis) [Kontkanen 2009]; 12140 Da (C-terminal fragment, Ala(95) - His(204), electrospray ionization Q-TOF mass spectrometric analysis) [Kontkanen 2009]; 12270 Da (C-terminal fragment, Ala(95) - His(205), electrospray ionization Q-TOF mass spectrometric analysis) [Kontkanen 2009]; 18800 Da (around, electrospray ionization Q-TOF mass spectrometric analysis gives two masses 18726.0 Da and 18863.0 Da) [Kontkanen 2009]; 20000 Da (SDS-PAGE) [Kontkanen 2009]
pH optimum in Coprinopsis cinerea: 7 (and a second optimum at 8.0, but retains activity over a wide pH range) [Kontkanen 2009]; 8 (and a second optimum at 7.0, but retains activity over a wide pH range) [Kontkanen 2009]; 8 (assay at) [Merz 2011]
pH range in Coprinopsis cinerea: retains activity over a wide pH range [Kontkanen 2009]
Temperature optimum in Coprinopsis cinerea: 40 °C (activity assay at) [Kontkanen 2009]; 37 °C (assay at) [Merz 2011]
pH stability in Coprinopsis cinerea: retains activity over a wide pH range [Kontkanen 2009]
Thermal stability in Coprinopsis cinerea: 50 °C (enzyme retains 80% of its activity after 20 h incubation at 50°C, but residual activity decreases sharply at 60°C) [Kontkanen 2009]
Cloning in Coprinopsis cinerea: cloned and expressed in Trichoderma reesei [Kontkanen 2009]
Purification in Coprinopsis cinerea: by immobilized metal affinity chromatography exploiting a C-terminal His-tag [Kontkanen 2009]; optimization and evaluation of foam fractionation as purification method to purify an extracellular cutinase from untreated supernatant of mycelium of submerged cultures of the basidiomycete Coprinopsis cinerea as a model enzyme, detailed overview [Merz 2011]
Application in Coprinopsis cinerea: can be exploited in treating agricultural, food, and forest raw materials as well as their processing by-products [Kontkanen 2009]
Names used in Coprinopsis cinerea: CcCUT1 [Kontkanen 2009]; cutinase [Kontkanen 2009]; cutinolytic polyesterase [Kontkanen 2009]

Protein in uncultured bacterium: metagenome-derived LC-cutinase [Sulaiman 2014]
Natural substrates and products in uncultured bacterium: the enzyme shows polyethylene terephthalate-degrading activity [Sulaiman 2014]
Substrates and products in uncultured bacterium: 4-nitrophenyl butyrate + H2O -> 4-nitrophenol + butyrate [Sulaiman 2014]
Inhibitors (-) in uncultured bacterium: guanidine hydrochloride (GdnHCl-induced unfolding of LC-cutinase is analyzed at pH 8.0 by circular dichroism spectroscopy, overview) [Sulaiman 2014]
KM in uncultured bacterium: 0.18 mM for 4-nitrophenyl butyrate (pH 8.0, 50°C, recombinant mutant C275A/C292A, absence of 1% PEG) [Sulaiman 2014]; 0.19 mM for 4-nitrophenyl butyrate (pH 8.0, 70°C, recombinant mutant C275A/C292A, absence of 1% PEG) [Sulaiman 2014]; 0.21 mM for 4-nitrophenyl butyrate (pH 8.0, 50°C, recombinant wild-type enzyme, absence of 1% PEG) [Sulaiman 2014]; 0.22 mM for 4-nitrophenyl butyrate (pH 8.0, 30°C, recombinant wild-type enzyme, absence of 1% PEG) [Sulaiman 2014]; 0.24 mM for 4-nitrophenyl butyrate (pH 8.0, 70°C, recombinant wild-type enzyme, absence of 1% PEG) [Sulaiman 2014]; 0.25 mM for 4-nitrophenyl butyrate (pH 8.0, 30°C, recombinant mutant C275A/C292A, absence of 1% PEG) [Sulaiman 2014]; 0.25 mM for 4-nitrophenyl butyrate (pH 8.0, 70°C, recombinant wild-type enzyme, absence of 1% PEG) [Sulaiman 2014]; 0.27 mM for 4-nitrophenyl butyrate (pH 8.0, 30°C, recombinant wild-type enzyme, presence of 1% PEG) [Sulaiman 2014]; 0.27 mM for 4-nitrophenyl butyrate (pH 8.0, 50°C, recombinant wild-type enzyme, presence of 1% PEG) [Sulaiman 2014]
kcat in uncultured bacterium: 49 s-1 for 4-nitrophenyl butyrate (pH 8.0, 70°C, recombinant mutant C275A/C292A, absence of 1% PEG) [Sulaiman 2014]; 196 s-1 for 4-nitrophenyl butyrate (pH 8.0, 50°C, recombinant mutant C275A/C292A, absence of 1% PEG) [Sulaiman 2014]; 213 s-1 for 4-nitrophenyl butyrate (pH 8.0, 70°C, recombinant wild-type enzyme, absence of 1% PEG) [Sulaiman 2014]; 232 s-1 for 4-nitrophenyl butyrate (pH 8.0, 30°C, recombinant wild-type enzyme, absence of 1% PEG) [Sulaiman 2014]; 278 s-1 for 4-nitrophenyl butyrate (pH 8.0, 30°C, recombinant wild-type enzyme, presence of 1% PEG) [Sulaiman 2014]; 318 s-1 for 4-nitrophenyl butyrate (pH 8.0, 70°C, recombinant wild-type enzyme, absence of 1% PEG) [Sulaiman 2014]; 342 s-1 for 4-nitrophenyl butyrate (pH 8.0, 30°C, recombinant mutant C275A/C292A, absence of 1% PEG) [Sulaiman 2014]; 343 s-1 for 4-nitrophenyl butyrate (pH 8.0, 50°C, recombinant wild-type enzyme, absence of 1% PEG) [Sulaiman 2014]; 359 s-1 for 4-nitrophenyl butyrate (pH 8.0, 50°C, recombinant wild-type enzyme, presence of 1% PEG) [Sulaiman 2014]
kcat/KM in uncultured bacterium: 258 mM-1 s-1 for 4-nitrophenyl butyrate (pH 8.0, 70°C, recombinant mutant C275A/C292A, absence of 1% PEG) [Sulaiman 2014]; 888 mM-1 s-1 for 4-nitrophenyl butyrate (pH 8.0, 70°C, recombinant wild-type enzyme, absence of 1% PEG) [Sulaiman 2014]; 1046 mM-1 s-1 for 4-nitrophenyl butyrate (pH 8.0, 30°C, recombinant wild-type enzyme, presence of 1% PEG) [Sulaiman 2014]; 1050 mM-1 s-1 for 4-nitrophenyl butyrate (pH 8.0, 30°C, recombinant wild-type enzyme, absence of 1% PEG) [Sulaiman 2014]; 1090 mM-1 s-1 for 4-nitrophenyl butyrate (pH 8.0, 50°C, recombinant mutant C275A/C292A, absence of 1% PEG) [Sulaiman 2014]; 1295 mM-1 s-1 for 4-nitrophenyl butyrate (pH 8.0, 70°C, recombinant wild-type enzyme, absence of 1% PEG) [Sulaiman 2014]; 1311 mM-1 s-1 for 4-nitrophenyl butyrate (pH 8.0, 50°C, recombinant wild-type enzyme, presence of 1% PEG) [Sulaiman 2014]; 1370 mM-1 s-1 for 4-nitrophenyl butyrate (pH 8.0, 30°C, recombinant mutant C275A/C292A, absence of 1% PEG) [Sulaiman 2014]; 1630 mM-1 s-1 for 4-nitrophenyl butyrate (pH 8.0, 50°C, recombinant wild-type enzyme, absence of 1% PEG) [Sulaiman 2014]
Function in uncultured bacterium: residues Ser165, Asp210, and His242 form the catalytic triad. The disulfide bond formed by Cys275 and Cys292 contributes not only to the thermodynamic stability but also to the kinetic stability of LC-cutinase [Sulaiman 2014]
Localisation in uncultured bacterium: extracellular [Sulaiman 2014]
Variants in uncultured bacterium: C275A/C292A (site-directed mutagenesis, the mutant lacks the disulfide bond formed by Cys275 and Cys292, resulting in increased instability) [Sulaiman 2014]
pH optimum in uncultured bacterium: 8 (assay at) [Sulaiman 2014]
Temperature optimum in uncultured bacterium: 50 °C [Sulaiman 2014]
Temperature range in uncultured bacterium: 30-70 °C (activity range) [Sulaiman 2014]
Thermal stability in uncultured bacterium: thermal denaturation-induced unfolding of LC-cutinase is analyzed at pH 8.0 by circular dichroism spectroscopy, kinetics of transition of the thermal denaturation, overview. The disulfide bond formed by Cys275 and Cys292 contributes not only to the thermodynamic stability but also to the kinetic stability of LC-cutinase [Sulaiman 2014]
Stability in uncultured bacterium: the disulfide bond formed by Cys275 and Cys292 contributes not only to the thermodynamic stability but also to the kinetic stability of LC-cutinase [Sulaiman 2014]
Crystal structure in uncultured bacterium: purified recombinant C275A/C292A mutant enzyme, sitting drop vapor diffusion method, from 20% w/v PEG 3350 and 0.2 M sodium thiocyanate, 20°C, 2 weeks, X-ray diffraction structure determination and analysis at 1.5 A resolution [Sulaiman 2014]
Cloning in uncultured bacterium: recombinant expression of extracellular wild-type and mutant enzymes in Escherichia coli [Sulaiman 2014]
Purification in uncultured bacterium: recombinant extracellular wild-type and mutant enzymes without a putative N-terminal signal peptide (Met1-Ala34) and Gln35 from Escherichia coli [Sulaiman 2014]
Names used in uncultured bacterium: LC-cutinase [Sulaiman 2014]

Protein in Pseudomonas putida: studied in [Sebastian 1988, Park 2008, Chen 2013]
Natural substrates and products in Pseudomonas putida: Cutinase is known for its hydrolytic activity for a variety of esters ranging from soluble p-nitrophenyl esters to insoluble long-chain triglycerides. The hydrolytic activity of cutinase, especially on p-nitrophenyl esters of fatty acids, is extremely sensitive to fatty acid chain length. [Park 2008]; cutin + H2O -> cutin monomers [Chen 2013]; cutinases are capable of catalyzing esterification and transesterification [Chen 2013]
Substrates and products in Pseudomonas putida: 4-nitrophenyl dodecanoate + H2O -> 4-nitrophenol + dodecanoate [Sebastian 1988]; 4-nitrophenyl octanoate + H2O -> 4-nitrophenol + octanoate [Sebastian 1988]; cutin + H2O -> ? (apple cutin) [Sebastian 1988]; does not act on tripalmitoyl glycerol or trioleoyl glycerol [Sebastian 1988]; p-nitrophenyl hexanoate + H2O -> p-nitrophenol + hexanoate [Sebastian 1988]; p-nitrophenylbutanoate + H2O -> p-nitrophenol + butanoate [Sebastian 1988]; p-nitrophenyldecanoate + H2O -> p-nitrophenol + decanoate [Sebastian 1988]; p-nitrophenylhexadecanoate + H2O -> p-nitrophenol + hexadecanoate [Sebastian 1988]; p-nitrophenyltetradecanoate + H2O -> p-nitrophenol + tetradecanoate [Sebastian 1988]
Inhibitors (-) in Pseudomonas putida: (O,O)-diethyl-(3,5,6-trichloro)-2-pyridylphosphorothioate (1 mM, 90% inhibition) [Sebastian 1988]; alkylboronic acids [Sebastian 1988]; diisopropyl fluorophosphate (1 mM, 90% inhibition) [Sebastian 1988]; phenylboronic acid (5 mM, 63% inhibition, competitive) [Sebastian 1988]
KM in Pseudomonas putida: 0.21 mM for 4-nitrophenyl hexanoate [Sebastian 1988]; 0.27 mM for p-nitrophenylbutanoate [Sebastian 1988]; 1.7 mM for 4-nitrophenyl octanoate [Sebastian 1988]; 2.27 mM for p-nitrophenyltetradecanoate [Sebastian 1988]; 3.55 mM for p-nitrophenyldodecanoate [Sebastian 1988]; 3.98 mM for p-nitrophenyldecanoate [Sebastian 1988]; 4.54 mM for p-nitrophenylhexadecanoate [Sebastian 1988]
Specific activity in Pseudomonas putida: 7030 µmol/min/mg [Sebastian 1988]; Assay of enzymatic activity of the fusion mutant of cutinase (RpoS-CUT) shows the same selective bioactivity as native cutinase to degrade p-nitrophenyl butyrate (PNB) but not to degrade p-nitrophenyl butyrate. [Park 2008]
Function in Pseudomonas putida: evolution (cutinases are serine hydrolases that belong to the alpha/beta-hydrolase superfamily, which is divided into 2 eukaryotic and one prokaryotic subgroup, phylogenetic tree, overview. They possess a classical Ser-His-Asp catalytic triad, in which the catalytic serine is exposed to solvent. Because cutinases lack the hydrophobic lid that covers the active site serine in true lipases, the cutinase active site is large enough to accommodate the high-molecular-weight substrate cutin, and some of them can also hydrolyse high-molecular-weight synthetic polyesters) [Chen 2013]; the enzyme possesses a classical Ser-His-Asp catalytic triad, in which the catalytic serine is exposed to solvent [Chen 2013]
Localisation in Pseudomonas putida: extracellular [Sebastian 1988, Chen 2013]
Source tissue in Pseudomonas putida: culture medium [Sebastian 1988]; cell culture [Park 2008]
Subunits in Pseudomonas putida: monomer (1 * 30000, SDS-PAGE) [Sebastian 1988]
Molecular weight in Pseudomonas putida: 30000 Da (gel filtration) [Sebastian 1988]
pH optimum in Pseudomonas putida: 8.5-10.5 [Sebastian 1988]; 8 (assay at) [Park 2008]
pH range in Pseudomonas putida: 8-11 (pH 8.0: about 60% of maximal activity, pH 11.0: about 50% of maximal activity) [Sebastian 1988]
Temperature optimum in Pseudomonas putida: 37 °C (assay at) [Park 2008]
Stability in Pseudomonas putida: Using RNA polymerase sigma factor (RpoS) or glutathione transferase as fusion expression partners, the solubility of cutinase significantly increases. [Park 2008]
Cloning in Pseudomonas putida: Expression of aggregation-prone cutinase protein using RNA polymerase sigma factor (RpoS) or glutathione transferase as fusion partners in Escherichia coli strain BL21 (DE3). [Park 2008]
Purification in Pseudomonas putida: purification of his-tagged protein using Ni2+-affinity chromatography [Park 2008]
Application in Pseudomonas putida: industry (Cutinase is used as a lipolytic enzyme in the composition of laundry and dishwashing detergents to more efficiently remove immobilized fats. The oleochemistry industries and pollutant degradation represent other potential uses of cutinase.) [Park 2008]
Names used in Pseudomonas putida: cutinase [Park 2008]

References:
[Garcia-Lepe 1997] Garcia-Lepe, R.; Nuero, O.M.; Reyes, F.; Santamaria, F. Lipases in autolysed cultures of filamentous fungi (1997), Lett. Appl. Microbiol., 25, 127-130.
[Sebastian 1988] Sebastian, J.; Kolattukudy, P.E. Purification and characterization of cutinase from a fluorescent Pseudomonas putida bacterial strain isolated from phyllosphere (1988), Arch. Biochem. Biophys., 263, 77-85.
[Kim 2002] Kim, Y.H.; Lee, J.; Ahn, J.Y.; Gu, M.B.; Moon, S.H. Enhanced degradation of an endocrine-disrupting chemical, butyl benzyl phthalate, by Fusarium oxysporum f. sp. pisi cutinase (2002), Appl. Environ. Microbiol., 68, 4684-4688.
[Kim 2005a] Kim, Y.H.; Min, J.; Bae, K.D.; Gu, M.B.; Lee, J. Biodegradation of dipropyl phthalate and toxicity of its degradation products: a comparison of Fusarium oxysporum f. sp. pisi cutinase and Candida cylindracea esterase (2005), Arch. Microbiol., 184, 25-31.
[Kim 2005b] Kim, Y.H.; Ahn, J.Y.; Moon, S.H.; Lee, J. Biodegradation and detoxification of organophosphate insecticide, malathion by Fusarium oxysporum f. sp. pisi cutinase (2005), Chemosphere, 60, 1349-1355.
[Kim 2007] Kim, Y.H.; Seo, H.S.; Min, J.; Kim, Y.C.; Ban, Y.H.; Han, K.Y.; Park, J.S.; Bae, K.D.; Gu, M.B.; Lee, J. Enhanced degradation and toxicity reduction of dihexyl phthalate by Fusarium oxysporum f. sp. pisi cutinase (2007), J. Appl. Microbiol., 102, 221-228.
[Kontkanen 2009] Kontkanen, H.; Westerholm-Parvinen, A.; Saloheimo, M.; Bailey, M.; Raettoe, M.; Mattila, I.; Mohsina, M.; Kalkkinen, N.; Nakari-Setaelae, T.; Buchert, J. A novel polyesterase from Coprinopsis cinereus hydrolysing cutin and suberin (2009), Appl. Environ. Microbiol., 75, 2148-2157.
[Park 2008] Park, J.S.; Han, K.Y.; Lee, J.H.; Song, J.A.; Ahn, K.Y.; Seo, H.S.; Sim, S.J.; Kim, S.W.; Lee, J. Solubility enhancement of aggregation-prone heterologous proteins by fusion expression using stress-responsive Escherichia coli protein, RpoS (2008), BMC Biotechnol., 8, 15.
[Pio 2009] Pio, T.; Macedo, G. Cutinases: Properties and industrial applications (2009), Adv. Appl. Microbiol., 66, 77-95.
[Skamnioti 2008] Skamnioti, P.; Furlong, R.; Gurr, S. Evolutionary history of the ancient cutinase family in five filamentous Ascomycetes reveals differential gene duplications and losses and in Magnaporthe grisea shows evidence of sub- and neo-functionalization (2008), New Phytol., 180, 711-721.
[Merz 2011] Merz, J.; Zorn, H.; Burghoff, B.; Schembecker, G. Purification of a fungal cutinase by adsorptive bubble separation: A statistical approach (2011), Colloids Surf. A Physicochem. Eng. Asp., 382, 81-87.
[Sulaiman 2014] Sulaiman, S.; You, D.J.; Kanaya, E.; Koga, Y.; Kanaya, S. Crystal structure and thermodynamic and kinetic stability of metagenome-derived LC-cutinase (2014), Biochemistry, 53, 1858-1869.
[Chen 2013] Chen, S.; Su, L.; Chen, J.; Wu, J. Cutinase: characteristics, preparation, and application (2013), Biotechnol. Adv., 31, 1754-1767.
[Dutta 2014] Dutta, K.; Hegde, K.; Dasu, V. Synthesis of methyl esters by transesterification catalyzed by cutinase from Pseudomonas cepacia NRRL B 2320 and kinetic analysis (2014), Curr. Trends Biotechnol. Pharm., 8, 1-10.
[Dutta 2013] Dutta, K.; Krishnamoorthy, H.; Venkata Dasu, V. Novel cutinase from Pseudomonas cepacia NRRL B 2320: purification, characterization and identification of cutinase encoding genes (2013), J. Gen. Appl. Microbiol., 59, 171-184.
[Bermudez-Garcia 2017] Bermudez-Garcia, E.; Pena-Montes, C.; Castro-Rodriguez, J.A.; Gonzalez-Canto, A.; Navarro-Ocana, A.; Farres, A. ANCUT2, a thermo-alkaline cutinase from Aspergillus nidulans and its potential applications (2017), Appl. Biochem. Biotechnol., 182, 1014-1036 .
[Dimarogona 2015] Dimarogona, M.; Nikolaivits, E.; Kanelli, M.; Christakopoulos, P.; Sandgren, M.; Topakas, E. Structural and functional studies of a Fusarium oxysporum cutinase with polyethylene terephthalate modification potential (2015), Biochim. Biophys. Acta, 1850, 2308-2317 .
[Chaudhari 2015] Chaudhari, S.A.; Singhal, R.S. Cutin from watermelon peels A novel inducer for cutinase production and its physicochemical characterization (2015), Int. J. Biol. Macromol., 79, 398-404 .
[Nikolaivits 2016] Nikolaivits, E.; Norra, G.; Voutsas, E.; Topakas, E. Cutinase from Fusarium oxysporum catalyzes the acylation of tyrosol in an aqueous medium Optimization and thermodynamic study of the reaction (2016), J. Mol. Catal. B, 129, 29-36 .
[Kanelli 2015] Kanelli, M.; Vasilakos, S.; Nikolaivits, E.; Ladas, S.; Christakopoulos, P.; Topakas, E. Surface modification of poly(ethylene terephthalate) (PET) fibers by a cutinase from Fusarium oxysporum (2015), Process Biochem., 50, 1885-1892 .